Regulon: PA2010 regulon
Species: Pseudomonas aeruginosa PAO1
Database: Abasy Atlas
Regulator gene: transcriptional regulator

Repressed targets (1):
- hmgA (PA2009), homogentisate 1,2-dioxygenase: strong evidence
